3-Dehydro-6-deoxoteasterone
KEGG compound C15800

Properties
  Formula: C28H48O3
  Exact mass: 432.3603
  Mol weight: 432.68

Reactions
  6-Deoxoteasterone <=> 3-Dehydro-6-deoxoteasterone (R07449, EC 1.14.-.-)
  3-Dehydro-6-deoxoteasterone + 2 Oxygen + 2 [Reduced NADPH---hemoprotein reductase] <=> 3-Dehydroteasterone + 3 H2O + 2 [Oxidized NADPH---hemoprotein reductase] (R07457, EC 1.14.14.179)
  3-Dehydro-6-deoxoteasterone <=> 6-Deoxotyphasterol (R07473)
  (22R,23R)-22,23-Dihydroxy-campest-4-en-3-one <=> 3-Dehydro-6-deoxoteasterone (R07790)
  22alpha-Hydroxy-5alpha-campestan-3-one + [Reduced NADPH---hemoprotein reductase] + Oxygen <=> 3-Dehydro-6-deoxoteasterone + [Oxidized NADPH---hemoprotein reductase] + H2O (R07791, EC 1.14.14.147)
  6-Deoxoteasterone + [Reduced NADPH---hemoprotein reductase] + Oxygen <=> 3-Dehydro-6-deoxoteasterone + [Oxidized NADPH---hemoprotein reductase] + 2 H2O (R12965, EC 1.14.19.79)

Pathways
  Brassinosteroid biosynthesis (map00905)
  Metabolic pathways (map01100)
  Biosynthesis of secondary metabolites (map01110)

Modules
  Castasterone biosynthesis, plants, campesterol => castasterone (M00371)

Classification
  Lipids > ST  Sterol lipids > ST01 Sterols > ST0103 Ergosterols and C24-methyl derivatives

Cross-references
  PubChem: 47205125
  ChEBI: 20710
  LIPIDMAPS: LMST01030125
  J-GLOBAL: J642.180F
